One subsystem of iECS88_1305, a genome-scale metabolic model of Escherichia coli S88: 49 reactions and 91 genes.

reaction | equation | compartment | EC | gene rule | PMID
ATP synthase (four protons for one ATP) (periplasm) | ADP [cytosol] + 4 H+ [periplasm] + Phosphate [cytosol] <-> ATP [cytosol] + H2O [cytosol] + 3 H+ [cytosol] | several | 3.6.3.14 | ((atpF [ECS88_4158] and atpE [ECS88_4159] and atpB [ECS88_4160]) and (atpC [ECS88_4153] and atpD [ECS88_4154] and atpG [ECS88_4155] and atpA [ECS88_4156] and atpH [ECS88_4157]) and atpI [ECS88_4161]) or ((atpF [ECS88_4158] and atpE [ECS88_4159] and atpB [ECS88_4160]) and (atpC [ECS88_4153] and atpD [ECS88_4154] and atpG [ECS88_4155] and atpA [ECS88_4156] and atpH [ECS88_4157])) | -
Gamma-butyrobetainyl-CoA: carnitine CoA transferase | Gamma-butyrobetainyl-CoA + L-Carnitine <-> L-Carnitinyl-CoA + Gamma-butyrobetaine | cytosol | 2.8.3.21 | caiB [ECS88_0041] | -
Carnitine-CoA racemase | L-Carnitinyl-CoA <-> D-carnitinyl-CoA | cytosol | 5.1.1 | caiD [ECS88_0039] | -
Crotonobetainyl-CoA: carnitine CoA transferase | L-Carnitine + Crotonobetainyl-CoA <-> L-Carnitinyl-CoA + Crotonobetaine | cytosol | 2.8.3.21 | caiB [ECS88_0041] | -
Carnityl-CoA dehydratse | L-Carnitinyl-CoA <-> Crotonobetainyl-CoA + H2O | cytosol | 4.2.1.149 | caiD [ECS88_0039] | -
Crotonobetaine-CoA Ligase | ATP + Coenzyme A + Crotonobetaine -> ADP + Crotonobetainyl-CoA + Phosphate | cytosol | - | caiC [ECS88_0040] | -
Carnitine-CoA Ligase | ATP + Coenzyme A + L-Carnitine -> ADP + L-Carnitinyl-CoA + Phosphate | cytosol | - | caiC [ECS88_0040] | -
D-Carnitine-CoA Ligase | ATP + Coenzyme A + D-Carnitine -> ADP + D-carnitinyl-CoA + Phosphate | cytosol | - | caiC [ECS88_0040] | -
Cytochrome oxidase bd (ubiquinol-8: 2 protons) (periplasm) | 2 H+ [cytosol] + 0.5 O2 [cytosol] + Ubiquinol-8 [cytosol] -> H2O [cytosol] + 2 H+ [periplasm] + Ubiquinone-8 [cytosol] | several | - | (appC [ECS88_1000] and appB [ECS88_1001]) or (cydA [ECS88_0756] and cydB [ECS88_0757]) | -
Cytochrome oxidase bo3 (ubiquinol-8: 4 protons) (periplasm) | 4 H+ [cytosol] + 0.5 O2 [cytosol] + Ubiquinol-8 [cytosol] -> H2O [cytosol] + 4 H+ [periplasm] + Ubiquinone-8 [cytosol] | several | - | cyoD [ECS88_0425] and cyoC [ECS88_0426] and cyoB [ECS88_0427] and cyoA [ECS88_0428] | -
Formate dehydrogenase (quinone-8) (periplasm) | Formate [periplasm] + 2 H+ [cytosol] + Ubiquinone-8 [cytosol] -> CO2 [periplasm] + H+ [periplasm] + Ubiquinol-8 [cytosol] | several | - | (fdoI [ECS88_4340] and fdoH [ECS88_4341] and fdnG [ECS88_1566]) or (fdnG [ECS88_1566] and fdnH [ECS88_1568] and fdnI [ECS88_1569]) | -
Glucose dehydrogenase (ubiquinone-8 as acceptor) (periplasm) | D-Glucose [periplasm] + H2O [periplasm] + Ubiquinone-8 [cytosol] -> D-Gluconate [periplasm] + H+ [periplasm] + Ubiquinol-8 [cytosol] | several | - | gcd [ECS88_0133] or yliI [ECS88_0854] | -
Glycerol-3-phosphate dehydrogenase (ubiquinone-8) | Glycerol 3-phosphate + Ubiquinone-8 -> Dihydroxyacetone phosphate + Ubiquinol-8 | cytosol | - | (glpA [ECS88_2388] and glpB [ECS88_2389] and glpC [ECS88_2390]) or glpD [ECS88_3815] | -
Hydrogenase (ubiquinone-8: 2 protons) (periplasm) | Hydrogen [cytosol] + 2 H+ [cytosol] + Ubiquinone-8 [cytosol] -> 2 H+ [periplasm] + Ubiquinol-8 [cytosol] | several | - | (hyaA [ECS88_0994] and hyaB [ECS88_0995] and hyaC [ECS88_0996]) or (hybC [ECS88_3376] and hybB [ECS88_3377] and hybA [ECS88_3378] and hybO [ECS88_3379]) or (hycG [ECS88_2984] and hycF [ECS88_2985] and hycE [ECS88_2986] and hycD [ECS88_2987] and hycC [ECS88_2988] and hycB [ECS88_2989]) | -
D-lactate dehydrogenase | D-Lactate + Ubiquinone-8 -> Pyruvate + Ubiquinol-8 | cytosol | - | dld [ECS88_2277] | -
Pyruvate oxidase | H2O + Pyruvate + Ubiquinone-8 -> Acetate + CO2 + Ubiquinol-8 | cytosol | - | poxB [ECS88_0892] | -
L-Lactate dehydrogenase (ubiquinone) | L-Lactate + Ubiquinone-8 -> Pyruvate + Ubiquinol-8 | cytosol | 1.1.2.3 | lldD [ECS88_4022] or (ykgE [ECS88_0307] and ykgF [ECS88_0308] and ykgG [ECS88_0309]) | -
NADH dehydrogenase (ubiquinone-8 & 3 protons) (periplasm) | 4 H+ [cytosol] + Nicotinamide adenine dinucleotide - reduced [cytosol] + Ubiquinone-8 [cytosol] -> 3 H+ [periplasm] + Nicotinamide adenine dinucleotide [cytosol] + Ubiquinol-8 [cytosol] | several | 1.6.5.3 | nuoN [ECS88_2423] and nuoM [ECS88_2424] and nuoL [ECS88_2425] and nuoK [ECS88_2426] and nuoJ [ECS88_2427] and nuoI [ECS88_2428] and nuoH [ECS88_2429] and nuoG [ECS88_2430] and nuoF [ECS88_2431] and nuoE [ECS88_2432] and nuoC [ECS88_2433] and nuoB [ECS88_2434] and nuoA [ECS88_2435] | -
NADH dehydrogenase (ubiquinone-8 ) | H+ + Nicotinamide adenine dinucleotide - reduced + Ubiquinone-8 -> Nicotinamide adenine dinucleotide + Ubiquinol-8 | cytosol | - | ndh [ECS88_1123] | -
NADPH Quinone Reductase (Ubiquinone-8) | H+ + Nicotinamide adenine dinucleotide phosphate - reduced + Ubiquinone-8 -> Nicotinamide adenine dinucleotide phosphate + Ubiquinol-8 | cytosol | - | mdaB [ECS88_3416] | -
NAD transhydrogenase | Nicotinamide adenine dinucleotide + Nicotinamide adenine dinucleotide phosphate - reduced -> Nicotinamide adenine dinucleotide - reduced + Nicotinamide adenine dinucleotide phosphate | cytosol | 1.6.1.3, 1.6.1.2, 1.6.1.1 | sthA [ECS88_4419] or (pntB [ECS88_1647] and pntA [ECS88_1648]) | -
Nitrate reductase (Ubiquinol-8) (periplasm) | 2 H+ [cytosol] + Nitrate [cytosol] + Ubiquinol-8 [cytosol] -> H2O [cytosol] + 2 H+ [periplasm] + Nitrite [cytosol] + Ubiquinone-8 [cytosol] | several | - | (narV [ECS88_1560] and narW [ECS88_1561] and narH [ECS88_1295] and narG [ECS88_1294]) or (narG [ECS88_1294] and narH [ECS88_1295] and narJ [ECS88_1296] and narI [ECS88_1297]) | -
Nitrite Reductase (NADH) | 5 H+ + 3 Nicotinamide adenine dinucleotide - reduced + Nitrite -> 2 H2O + 3 Nicotinamide adenine dinucleotide + Ammonium | cytosol | 1.7.1.4, 1.7.1.15 | nirB [ECS88_3756] and nirD [ECS88_3757] | -
Polyphosphate kinase | ATP + Diphosphate <-> ADP + Inorganic triphosphate | cytosol | - | ppk [ECS88_2673] | -
Polyphosphate kinase | ATP + Phosphate <-> ADP + Diphosphate | cytosol | - | ppk [ECS88_2673] | -
Succinate dehydrogenase (irreversible) | Ubiquinone-8 + Succinate -> Fumarate + Ubiquinol-8 | cytosol | - | sdhC [ECS88_0747] and sdhD [ECS88_0748] and sdhA [ECS88_0749] and sdhB [ECS88_0750] | -
NAD(P) transhydrogenase (periplasm) | 2 H+ [periplasm] + Nicotinamide adenine dinucleotide - reduced [cytosol] + Nicotinamide adenine dinucleotide phosphate [cytosol] -> 2 H+ [cytosol] + Nicotinamide adenine dinucleotide [cytosol] + Nicotinamide adenine dinucleotide phosphate - reduced [cytosol] | several | 1.6.1.1 | pntB [ECS88_1647] and pntA [ECS88_1648] | -
Thioredoxin reductase (NADPH) | H+ + Nicotinamide adenine dinucleotide phosphate - reduced + Oxidized thioredoxin -> Nicotinamide adenine dinucleotide phosphate + Reduced thioredoxin | cytosol | 1.8.1.9, 1.6.4.5 | (trxA [ECS88_4203] and trxB [ECS88_0917]) or (trxB [ECS88_0917] and trxC [ECS88_2757]) | -
Quinol monooxygenase (Ubiquinol-8) | 2 O2 + Ubiquinol-8 -> 2 H+ + 2 Superoxide anion + Ubiquinone-8 | cytosol | - | ygiN [ECS88_3417] | -
Cytochrome oxidase bd (menaquinol-8: 2 protons) (periplasm) | 2 H+ [cytosol] + Menaquinol 8 [cytosol] + 0.5 O2 [cytosol] -> H2O [cytosol] + 2 H+ [periplasm] + Menaquinone 8 [cytosol] | several | - | appC [ECS88_1000] and appB [ECS88_1001] | -
Formate Dehydrogenase (menaquinone-8) (periplasm) | Formate [periplasm] + 2 H+ [cytosol] + Menaquinone 8 [cytosol] -> CO2 [periplasm] + H+ [periplasm] + Menaquinol 8 [cytosol] | several | - | (fdnG [ECS88_1566] and fdnH [ECS88_1568] and fdnI [ECS88_1569]) or (fdoI [ECS88_4340] and fdoH [ECS88_4341] and fdnG [ECS88_1566]) | -
Dimethyl sulfoxide reductase (Menaquinol 8) | Dimethyl sulfoxide + Menaquinol 8 -> Dimethyl sulfide + H2O + Menaquinone 8 | cytosol | - | ynfE [ECS88_1632] and ynfF [ECS88_1633] and ynfG [ECS88_1634] and ynfH [ECS88_1635] | -
Glycerol-3-phosphate dehydrogenase (menaquinone-8) | Glycerol 3-phosphate + Menaquinone 8 -> Dihydroxyacetone phosphate + Menaquinol 8 | cytosol | - | glpA [ECS88_2388] and glpB [ECS88_2389] and glpC [ECS88_2390] | -
Nitrate reductase (Menaquinol-8) (periplasm) | 2 H+ [cytosol] + Menaquinol 8 [cytosol] + Nitrate [cytosol] -> H2O [cytosol] + 2 H+ [periplasm] + Menaquinone 8 [cytosol] + Nitrite [cytosol] | several | - | (narV [ECS88_1560] and narW [ECS88_1561] and narH [ECS88_1295] and narG [ECS88_1294]) or (narG [ECS88_1294] and narH [ECS88_1295] and narJ [ECS88_1296] and narI [ECS88_1297]) | -
Hydrogenase (menaquinone8: 2 protons) (periplasm) | Hydrogen [cytosol] + 2 H+ [cytosol] + Menaquinone 8 [cytosol] -> 2 H+ [periplasm] + Menaquinol 8 [cytosol] | several | - | (hyaA [ECS88_0994] and hyaB [ECS88_0995] and hyaC [ECS88_0996]) or (hybC [ECS88_3376] and hybB [ECS88_3377] and hybA [ECS88_3378] and hybO [ECS88_3379]) | -
Trimethylamine N-oxide reductase (menaquinol 8) | H+ + Menaquinol 8 + Trimethylamine N-oxide -> H2O + Menaquinone 8 + Trimethylamine | cytosol | - | ynfE [ECS88_1632] and ynfF [ECS88_1633] and ynfG [ECS88_1634] and ynfH [ECS88_1635] | -
L-Lactate dehydrogenase (menaquinone) | L-Lactate + Menaquinone 8 -> Menaquinol 8 + Pyruvate | cytosol | 1.1.2.3 | lldD [ECS88_4022] or (ykgE [ECS88_0307] and ykgF [ECS88_0308] and ykgG [ECS88_0309]) | -
Trimethylamine N-oxide reductase (menaquinol 8) (periplasm) | H+ [periplasm] + Menaquinol 8 [cytosol] + Trimethylamine N-oxide [periplasm] -> H2O [periplasm] + Menaquinone 8 [cytosol] + Trimethylamine [periplasm] | several | - | torC [ECS88_1011] and torA [ECS88_1012] | -
NADH dehydrogenase (menaquinone-8 & 0 protons) | H+ + Menaquinone 8 + Nicotinamide adenine dinucleotide - reduced -> Menaquinol 8 + Nicotinamide adenine dinucleotide | cytosol | - | ndh [ECS88_1123] | -
Quinol monooxygenase (menaquinol 8) | Menaquinol 8 + 2 O2 -> 2 H+ + Menaquinone 8 + 2 Superoxide anion | cytosol | - | ygiN [ECS88_3417] | -
NADH dehydrogenase (menaquinone-8 & 3 protons) (periplasm) | 4 H+ [cytosol] + Menaquinone 8 [cytosol] + Nicotinamide adenine dinucleotide - reduced [cytosol] -> 3 H+ [periplasm] + Menaquinol 8 [cytosol] + Nicotinamide adenine dinucleotide [cytosol] | several | 1.6.5.3 | nuoN [ECS88_2423] and nuoM [ECS88_2424] and nuoL [ECS88_2425] and nuoK [ECS88_2426] and nuoJ [ECS88_2427] and nuoI [ECS88_2428] and nuoH [ECS88_2429] and nuoG [ECS88_2430] and nuoF [ECS88_2431] and nuoE [ECS88_2432] and nuoC [ECS88_2433] and nuoB [ECS88_2434] and nuoA [ECS88_2435] | -
Dimethyl sulfoxide reductase (Menaquinol 8) (periplasm) | Dimethyl sulfoxide [periplasm] + Menaquinol 8 [cytosol] -> Dimethyl sulfide [periplasm] + H2O [periplasm] + Menaquinone 8 [cytosol] | several | - | - | -
NADPH Quinone Reductase (Menaquinone-8) | H+ + Menaquinone 8 + Nicotinamide adenine dinucleotide phosphate - reduced -> Menaquinol 8 + Nicotinamide adenine dinucleotide phosphate | cytosol | - | mdaB [ECS88_3416] | -
Glycerol-3-phosphate dehydrogenase (demethylmenaquinone-8) | 2-Demethylmenaquinone 8 + Glycerol 3-phosphate -> 2-Demethylmenaquinol 8 + Dihydroxyacetone phosphate | cytosol | 1.1.99.5 | glpA [ECS88_2388] and glpB [ECS88_2389] and glpC [ECS88_2390] | -
Trimethylamine N-oxide reductase (demethylmenaquinol 8) (periplasm) | 2-Demethylmenaquinol 8 [cytosol] + H+ [periplasm] + Trimethylamine N-oxide [periplasm] -> 2-Demethylmenaquinone 8 [cytosol] + H2O [periplasm] + Trimethylamine [periplasm] | several | - | torC [ECS88_1011] and torA [ECS88_1012] | -
Hydrogenase (Demethylmenaquinone-8: 2 protons) (periplasm) | 2-Demethylmenaquinone 8 [cytosol] + Hydrogen [cytosol] + 2 H+ [cytosol] -> 2-Demethylmenaquinol 8 [cytosol] + 2 H+ [periplasm] | several | 1.18.99.1 | (hyaA [ECS88_0994] and hyaB [ECS88_0995] and hyaC [ECS88_0996]) or (hybC [ECS88_3376] and hybB [ECS88_3377] and hybA [ECS88_3378] and hybO [ECS88_3379]) | -
NADH dehydrogenase (demethylmenaquinone-8 & 3 protons) (periplasm) | 2-Demethylmenaquinone 8 [cytosol] + 4 H+ [cytosol] + Nicotinamide adenine dinucleotide - reduced [cytosol] -> 2-Demethylmenaquinol 8 [cytosol] + 3 H+ [periplasm] + Nicotinamide adenine dinucleotide [cytosol] | several | 1.6.5.3 | nuoN [ECS88_2423] and nuoM [ECS88_2424] and nuoL [ECS88_2425] and nuoK [ECS88_2426] and nuoJ [ECS88_2427] and nuoI [ECS88_2428] and nuoH [ECS88_2429] and nuoG [ECS88_2430] and nuoF [ECS88_2431] and nuoE [ECS88_2432] and nuoC [ECS88_2433] and nuoB [ECS88_2434] and nuoA [ECS88_2435] | -
NADH dehydrogenase (demethylmenaquinone-8 & 0 protons) | 2-Demethylmenaquinone 8 + H+ + Nicotinamide adenine dinucleotide - reduced -> 2-Demethylmenaquinol 8 + Nicotinamide adenine dinucleotide | cytosol | - | ndh [ECS88_1123] | -
NADPH Quinone Reductase (2-Demethylmenaquinone-8) | 2-Demethylmenaquinone 8 + H+ + Nicotinamide adenine dinucleotide phosphate - reduced -> 2-Demethylmenaquinol 8 + Nicotinamide adenine dinucleotide phosphate | cytosol | - | mdaB [ECS88_3416] | -

Genes: atpF, atpE, atpB, atpC, atpD, atpG, atpA, atpH, atpI, caiB, caiC, caiD, appC, appB, cydA, cydB, cyoD, cyoC, cyoB, cyoA, ynfE, ynfF, ynfG, ynfH, fdoI, fdoH, fdnG, fdnH, fdnI, gcd, yliI, glpA, glpB, glpC, glpD, hyaA, hyaB, hyaC, hybC, hybB, hybA, hybO, hycG, hycF, hycE, hycD, hycC, hycB, dld, lldD, ykgE, ykgF, ykgG, ndh, nuoN, nuoM, nuoL, nuoK, nuoJ, nuoI, nuoH, nuoG, nuoF, nuoE, nuoC, nuoB, nuoA, mdaB, sthA, pntB, pntA, narV, narW, narH, narG, narJ, narI, nirB, nirD, ppk, poxB, sdhC, sdhD, sdhA, sdhB, torC, torA, trxA, trxB, trxC, ygiN

Subsystem: Oxidative Phosphorylation